Reaction: NADH (MNXM10) + CoA-disulfide (MNXM1108046) + H(+) (MNXM1) = 2 CoA (MNXM727276) + NAD(+) (MNXM8)
Mass and charge balanced.
Compounds:
- NADH (MNXM10; chebi:57945), C21H27N7O14P2, charge -2, SMILES NC(=O)C1=CN([C@@H]2O[C@H](COP(=O)([O-])OP(=O)([O-])OC[C@H]3O[C@@H](N4C=NC5=C4N=CN=C5N)[C@H](O)[C@@H]3O)[C@@H](O)[C@H]2O)C=CC1
- CoA-disulfide (MNXM1108046; chebi:62209), C42H62N14O32P6S2, charge -8, SMILES CC(C)(COP(=O)([O-])OP(=O)([O-])OC[C@H]1O[C@@H](N2C=NC3=C2N=CN=C3N)[C@H](O)[C@@H]1OP(=O)([O-])[O-])[C@@H](O)C(=O)NCCC(=O)NCCSSCCNC(=O)CCNC(=O)[C@H](O)C(C)(C)COP(=O)([O-])OP(=O)([O-])OC[C@H]1O[C@@H](N2C=NC3=C2N=CN=C3N)[C@H](O)[C@@H]1OP(=O)([O-])[O-]
- H(+) (MNXM1; mnx:PROTON), H, charge 1, SMILES [H+]
- CoA (MNXM727276; chebi:57287), C21H32N7O16P3S, charge -4, SMILES CC(C)(COP(=O)([O-])OP(=O)([O-])OC[C@H]1O[C@@H](N2C=NC3=C2N=CN=C3N)[C@H](O)[C@@H]1OP(=O)([O-])[O-])[C@@H](O)C(=O)NCCC(=O)NCCS
- NAD(+) (MNXM8; chebi:57540), C21H26N7O14P2, charge -1, SMILES NC(=O)C1=CC=C[N+]([C@@H]2O[C@H](COP(=O)([O-])OP(=O)([O-])OC[C@H]3O[C@@H](N4C=NC5=C4N=CN=C5N)[C@H](O)[C@@H]3O)[C@@H](O)[C@H]2O)=C1

The same reaction in each source database:
- KEGG: NAD+ + 2 CoA <=> CoA-disulfide + NADH + H+
- MetaCyc: 2 coenzyme A + NAD+ <= CoA-disulfide + NADH + H+
- Rhea: NAD(+) + 2 CoA = CoA-disulfide + NADH + H(+)
- SABIO-RK: NAD+ + 2 Coenzyme A = NADH + H+ + CoA-disulfide
- ModelSEED: NAD + 2 CoA = NADH + H+ + CoA-disulfide

Names: CoA:NAD+ oxidoreductase; CoA-disulfide reductase; CoA-disulfide reductase (NADH2); CoA:NAD(P)+ oxidoreductase; CoADR; NADH2:CoA-disulfide oxidoreductase; R00091; coenzyme A disulfide reductase
EC numbers: 1.8.1.14 (CoA-disulfide reductase); 1.8.1.M1
Source identifiers: KEGG R00091, MetaCyc RXN-16679, Rhea 14701, SABIO-RK 673, ModelSEED rxn00067
MetaNetX MNXR192059
